Schematic diagrams of the role of STAT1 in antimycobacterial, antiviral and antifungal immunity
Inborn errors of human STAT1: allelic heterogeneity governs the diversity of immunological and infectious phenotypes. Stephanie Boisson-Dupuis, et al. Curr Opin Immunol. ;24(4):364-378. PMC3477860, Figure 4

Schematic diagrams of the role of STAT1 in antimycobacterial, antiviral and antifungal immunity. In the three panels, proteins for which mutations in the corresponding genes have been identified and associated with MSMD, HSE and CMC, respectively, are shown in blue. STAT1 is shown in red. Top panel: The phagocytosis of mycobacteria leads to cytokine production and cooperation between phagocytes/dendritic cells and NK/T cells. The IL-12/23/IFN-γ loop, the CD40/CD40L pathway and the oxidative burst (mediated by CYBB, a component of NADPH oxidase) are crucial for protective immunity to mycobacteria in humans. STAT1 deficiency is associated with an impaired IFN-γ response. Middle panel: The recognition of dsRNA by TLR3 induces activation of the IRF-3 and NF-kB pathways via TRIF, leading to IFN-α/-β and/or IFN-λ production. TLR3, UNC-93B, TRIF, TRAF3, TBK1 and NEMO deficiencies are associated with impaired IFN-α/-β and/or IFN-λ production, particularly during herpes virus infection. The binding of IFN-α/-β or IFN-λ to its receptor induces the phosphorylation of JAK1 and TYK2, activating the signal transduction proteins STAT1, STAT2 and IRF9. This complex is translocated as a heterotrimer to the nucleus, where it acts as a transcriptional activator, binding to specific DNA response elements in the promoter region of IFN-inducible genes. STAT1 deficiency is associated with impaired IFN-α, IFN-β and IFN-λ responses. Bottom panel: Following the recognition of C. albicans, the CARD9 adaptor molecule mediates the induction of pro-inflammatory cytokine production by myeloid and epithelial cells. These pro-inflammatory cytokines, including IL-6 and IL-23, activate T lymphocytes via STAT3, inducing the differentiation of these cells into IL-17-producing T cells; these cells constitute a major component of immune defenses against C. albicans. Gain-of-function mutations in STAT1 inhibit this differentiation in response to IFN-α/β, IFN-γ, IFN-λ and IL-27 or the impairment of normal IL-6, IL-21 and/or IL-23 signaling, through an as yet undetermined mechanism.

Automatic matches of the figure's words to Homo sapiens gene names (unchecked): IL12RB1, TYK2, GAK, IL23R, IL12RB2, CD40, IRF1, IRF8, JAK1, JAK2, STAT1, TLR3, TRAF3, IRF3, STAT2, IRF9, CARD9, IL17RC, IL21R, STAT3
